methylenetetrahydrofolate--tRNA-(uracil-5-)-methyltransferase
KEGG ortholog K04094
Symbol: trmFO, gid
EC: 2.1.1.74

Functional classification:
  KEGG Orthology (KO) > Brite Hierarchies > Protein families: genetic information processing > Transfer RNA biogenesis
  KEGG Orthology (KO) > Brite Hierarchies > Protein families: genetic information processing > Chromosome and associated proteins
  Enzymes > 2. Transferases > 2.1  Transferring one-carbon groups > 2.1.1  Methyltransferases > 2.1.1.74  methylenetetrahydrofolate---tRNA-(uracil54-C5)-methyltransferase [NAD(P)H-oxidizing]
  Transfer RNA biogenesis > Prokaryotic type > tRNA modification factors > Methyltransferases
  Chromosome and associated proteins > Prokaryotic type > Chromosome partitioning proteins > Other chromosome partitioning proteins

Genes in model organisms:
  Bacillus subtilis subsp. subtilis 168: gid
  Synechocystis sp. PCC 6803: gidA

Cross-references:
  COG: COG1206
  GO: 0047151

References:
  Urbonavicius J et al. Identification of a novel gene encoding a flavin-dependent tRNA:m5U methyltransferase in bacteria--evolutionary implications. Nucleic Acids Res 33:3955-64 (2005) doi:10.1093/nar/gki703
